Reaction: S-adenosyl-L-homocysteine + S-Tridecyl-Leu-Ala-Arg-Tyr-Lys-Cys methyl ester = (S)-S-adenosyl-L-methionine + S-Tridecyl-Leu-Ala-Arg-Tyr-Lys-Cys
Not balanced or not checked.
Compounds:
- S-adenosyl-L-homocysteine (MNXM1102167; chebi:57856), C14H20N6O5S, charge 0, SMILES NC1=NC=NC2=C1N=CN2[C@@H]1O[C@H](CSCC[C@H]([NH3+])C(=O)[O-])[C@@H](O)[C@H]1O
- S-Tridecyl-Leu-Ala-Arg-Tyr-Lys-Cys methyl ester (MNXM169086; sabiorkM:27448)
- (S)-S-adenosyl-L-methionine (MNXM1363766; chebi:142094), C15H23N6O5S, charge 1, SMILES C[S@@+](CC[C@H]([NH3+])C(=O)[O-])C[C@H]1O[C@@H](N2C=NC3=C2N=CN=C3N)[C@H](O)[C@@H]1O
- S-Tridecyl-Leu-Ala-Arg-Tyr-Lys-Cys (MNXM169085; sabiorkM:27449)

The same reaction in each source database:
- SABIO-RK: S-Adenosyl-L-methionine + S-Tridecyl-Leu-Ala-Arg-Tyr-Lys-Cys = S-Adenosyl-L-homocysteine + S-Tridecyl-Leu-Ala-Arg-Tyr-Lys-Cys methyl ester

Names: protein-S-isoprenylcysteine O-methyltransferase
EC numbers: 2.1.1.100 (protein-S-isoprenylcysteine O-methyltransferase)
Source identifiers: SABIO-RK 12180
MetaNetX MNXR131136
